biphenyl 2,3-dioxygenase
EC 1.14.12.18
Class: Oxidoreductases > Acting on paired donors, with incorporation or reduction of molecular oxygen > With NADH or NADPH as one donor, and incorporation of two atoms of oxygen into the other donor
Systematic name: biphenyl,NADH:oxygen oxidoreductase (2,3-hydroxylating)
Also called: biphenyl dioxygenase

Reaction
- biphenyl + NADH + H+ + O2 = (1S,2R)-3-phenylcyclohexa-3,5-diene-1,2-diol + NAD+

Reactions in KEGG
- 4-Chlorobiphenyl + Oxygen + NADH + H+ <=> cis-2,3-Dihydro-2,3-dihydroxy-4'-chlorobiphenyl + NAD+ (R05261)
- 4-Chlorobiphenyl + Oxygen + NADPH + H+ <=> cis-2,3-Dihydro-2,3-dihydroxy-4'-chlorobiphenyl + NADP+ (R05262)
- Biphenyl + Oxygen + NADPH + H+ <=> cis-2,3-Dihydro-2,3-dihydroxybiphenyl + NADP+ (R05264)
- Biphenyl + Oxygen + NADH + H+ <=> cis-2,3-Dihydro-2,3-dihydroxybiphenyl + NAD+ (R05263)

Substrates
- biphenyl; NADH; H+; O2

Products
- (1S,2R)-3-phenylcyclohexa-3,5-diene-1,2-diol; NAD+

Pathways
- Dioxin degradation (map00621)
- Metabolic pathways (map01100)
- Microbial metabolism in diverse environments (map01120)

Comment
- Requires Fe2+. The enzyme from Burkholderia fungorum LB400 (previously Pseudomonas sp.) is part of a multicomponent system composed of an NADH:ferredoxin oxidoreductase (FAD cofactor), a [2Fe-2S] Rieske-type ferredoxin, and a terminal oxygenase that contains a [2Fe-2S] Rieske-type iron-sulfur cluster and a catalytic mononuclear nonheme iron centre. Chlorine-substituted biphenyls can also act as substrates. Similar to the three-component enzyme systems EC 1.14.12.3 (benzene 1,2-dioxygenase) and EC 1.14.12.11 (toluene dioxygenase).

Orthologs
- biphenyl 2,3-dioxygenase subunit alpha (bphAa, bphA1, K08689)
- biphenyl 2,3-dioxygenase subunit beta (bphAb, bphA2, K15750)

History
- EC 1.14.12.18 created 2001

References
- Haddock JD and Gibson DT. Purification and characterization of the oxygenase component of biphenyl 2,3-dioxygenase from Pseudomonas sp. strain LB400. J Bacteriol 177:5834-9 (1995) PMID:7592331
- Haddock JD et al. Purification and properties of ferredoxinBPH, a component of biphenyl 2,3-dioxygenase of Pseudomonas sp strain LB400. J Ind Microbiol Biotechnol 19:355-9 (1997) PMID:9451832
- Broadus RM and Haddock JD. Purification and characterization of the NADH:ferredoxinBPH oxidoreductase component of biphenyl 2,3-dioxygenase from Pseudomonas sp. strain LB400. Arch Microbiol 170:106-12 (1998) PMID:9683647
